Text mining of the figure suggests these Homo sapiens genes: TRAF2, RIPK1, CYLD, TRADD, CAP1, RIPK3, MLKL

Caption: Overview of TNFR1 activation pathway. Flow diagram for TNFR1 activation contrasting the outcomes of inflammatory cytokine production versus cell death. The top panels depict formation of the core signaling complex with recruitment and assembly of TRAF2/5, cIAP 1/2 and RIPK1 at the death domain of TNFR1, and subsequent recruitment of LUBAC. The middle and lower panels show the divergence of potential pathways from formation of the core complex. On the left, complete ubiquitination of RIPK1 results in formation of Complex I, which leads to recruitment of NEMO and TAK1 that activate NFκB and JNK, respectively. On the right, incomplete ubiquitination of RIPK1 leads to formation of complex IIa or IIb, with assembly of FLIPL, FADD and pro-caspase 8 or 10, leading apoptosis via activation of the latter. Below this, the formation of Complex IIc in the absence of sufficient caspases leads to necroptosis via activation of MLKL via the necrosome formed by assembly of RIPK1 and RIPK3. Stars indicate phosphorylation, blue bursts represent ubiquitination, purple bursts represent M1 ubiquitination.
Paper: Tumor Necrosis Factor Receptors: Pleiotropic Signaling Complexes and Their Differential Effects. Portia Gough, et al. Front Immunol. 2020;11:585880. PMC7723893, F1
Pathway figure: TNFR1 activation pathway
